Reaction: Trifolirhizin = (-)-maackiain
Not balanced or not checked.

The same reaction in each source database:
- KEGG: Trifolirhizin <=> (-)-Maackiain
- ModelSEED: Trifolirhizin = (-)-Maackiain

Names: R07756

Source identifiers: KEGG R07756, ModelSEED rxn07570
MetaNetX MNXR111349
